MNXR204041: reaction in the MetaNetX namespace

Reaction: 5-hydroxy-fluvastatin-glucuronide [side 1] + H(+) [side 1] + ADP [side 1] + phosphate [side 1] = 5-hydroxy-fluvastatin-glucuronide [side 2] + ATP [side 1] + H2O [side 1]
Mass and charge balanced. Transport between compartments.

The same reaction in each source database:
- VMH 5OHFVSGLUabc: Water [cytosol] + ATP [cytosol] + 5-hydroxy-fluvastatin-glucuronide [extracellular] => h [cytosol] + ADP [cytosol] + hydrogenphosphate [cytosol] + 5-hydroxy-fluvastatin-glucuronide [cytosol]
